Proteins that act on one lipid class (a kind of 1,2-diacyl-sn-glycerol), from SwissLipids.
SMILES: CCCCCCCC\C=C/CCCCCCCC(=O)OC[C@H](CO)OC([*])=O

Proteins acting on it or on its members in Homo sapiens (Human): SGMS1 (Phosphatidylcholine:ceramide cholinephosphotransferase 1), SGMS2 (Phosphatidylcholine:ceramide cholinephosphotransferase 2)

The entry described above is 1-(9Z-octadecenoyl)-2-acyl-sn-3-glycerol.